Organism: Staphylococcus aureus (strain USA300 / TCH1516)

Member: D-alanine--D-alanine ligase, gene ddl (USA300HOU_2078), UniProt A8Z4Y6, EC 6.3.2.4
  2 D-alanine + ATP = D-alanyl-D-alanine + ADP + phosphate + H(+) [RHEA:11224]
  Cofactors: Mg(2+), Mn(2+)
  Location: Cytoplasm
  Evidence for the pathway: by sequence model
Member: Monofunctional glycosyltransferase, gene mgt (USA300HOU_1869), UniProt A8YY46, EC 2.4.99.28
  [GlcNAc-(1->4)-Mur2Ac(oyl-L-Ala-gamma-D-Glu-L-Lys-D-Ala-D-Ala)](n)-di-trans,octa-cis-undecaprenyl diphosphate + beta-D-GlcNAc-(1->4)-Mur2Ac(oyl-L-Ala-gamma-D-Glu-L-Lys-D-Ala-D-Ala)-di-trans,octa-cis-undecaprenyl diphosphate = [GlcNAc-(1->4)-Mur2Ac(oyl-L-Ala-gamma-D-Glu-L-Lys-D-Ala-D-Ala)](n+1)-di-trans,octa-cis-undecaprenyl diphosphate + di-trans,octa-cis-undecaprenyl diphosphate + H(+) [RHEA:23708]
  Location: Cell membrane; Single-pass membrane protein
  Evidence for the pathway: by sequence model
Member: Phospho-N-acetylmuramoyl-pentapeptide-transferase, gene mraY (USA300HOU_1122), UniProt A8Z3M3, EC 2.7.8.13
  UDP-N-acetyl-alpha-D-muramoyl-L-alanyl-gamma-D-glutamyl-L-lysyl-D-alanyl-D-alanine + di-trans,octa-cis-undecaprenyl phosphate = Mur2Ac(oyl-L-Ala-gamma-D-Glu-L-Lys-D-Ala-D-Ala)-di-trans,octa-cis-undecaprenyl diphosphate + UMP [RHEA:21920]
  Cofactors: Mg(2+)
  Location: Cell membrane; Multi-pass membrane protein
  Function: Catalyzes the initial step of the lipid cycle reactions in the biosynthesis of the cell wall peptidoglycan: transfers peptidoglycan precursor phospho-MurNAc-pentapeptide from UDP-MurNAc-pentapeptide onto the lipid carrier undecaprenyl phosphate, yielding undecaprenyl-pyrophosphoryl-MurNAc-pentapeptide, known as lipid I.
  Evidence for the pathway: by sequence model
Member: UDP-N-acetylenolpyruvoylglucosamine reductase, gene murB (USA300HOU_0764), UniProt A8Z012, EC 1.3.1.98
  UDP-N-acetyl-alpha-D-muramate + NADP(+) = UDP-N-acetyl-3-O-(1-carboxyvinyl)-alpha-D-glucosamine + NADPH + H(+) [RHEA:12248]
  Cofactors: FAD
  Location: Cytoplasm
  Evidence for the pathway: by sequence model
Member: UDP-N-acetylmuramate--L-alanine ligase, gene murC (USA300HOU_1730), UniProt A8Z4G7, EC 6.3.2.8
  UDP-N-acetyl-alpha-D-muramate + L-alanine + ATP = UDP-N-acetyl-alpha-D-muramoyl-L-alanine + ADP + phosphate + H(+) [RHEA:23372]
  Location: Cytoplasm
  Function: Cell wall formation.
  Evidence for the pathway: by sequence model
Member: UDP-N-acetylmuramoylalanine--D-glutamate ligase, gene murD (USA300HOU_1123), UniProt A8Z3M4, EC 6.3.2.9
  UDP-N-acetyl-alpha-D-muramoyl-L-alanine + D-glutamate + ATP = UDP-N-acetyl-alpha-D-muramoyl-L-alanyl-D-glutamate + ADP + phosphate + H(+) [RHEA:16429]
  Location: Cytoplasm
  Function: Cell wall formation. Catalyzes the addition of glutamate to the nucleotide precursor UDP-N-acetylmuramoyl-L-alanine (UMA).
  Evidence for the pathway: by sequence model
Member: UDP-N-acetylglucosamine--N-acetylmuramyl-(pentapeptide) pyrophosphoryl-undecaprenol N-acetylglucosamine transferase, gene murG (USA300HOU_1355), UniProt A8Z3Z7, EC 2.4.1.227
  Mur2Ac(oyl-L-Ala-gamma-D-Glu-L-Lys-D-Ala-D-Ala)-di-trans,octa-cis-undecaprenyl diphosphate + UDP-N-acetyl-alpha-D-glucosamine = beta-D-GlcNAc-(1->4)-Mur2Ac(oyl-L-Ala-gamma-D-Glu-L-Lys-D-Ala-D-Ala)-di-trans,octa-cis-undecaprenyl diphosphate + UDP + H(+) [RHEA:23192]
  Location: Cell membrane; Peripheral membrane protein; Cytoplasmic side
  Function: Cell wall formation. Catalyzes the transfer of a GlcNAc subunit on undecaprenyl-pyrophosphoryl-MurNAc-pentapeptide (lipid intermediate I) to form undecaprenyl-pyrophosphoryl-MurNAc-(pentapeptide)GlcNAc (lipid intermediate II).
  Evidence for the pathway: by sequence model
Member: Glutamate racemase, gene murI (USA300HOU_1086), UniProt A8Z1T2, EC 5.1.1.3
  L-glutamate = D-glutamate [RHEA:12813]
  Evidence for the pathway: by sequence model

Pathway: peptidoglycan biosynthesis (cell wall biogenesis) in Staphylococcus aureus (strain USA300 / TCH1516).
